Contemporary Perspectives on the Warburg Effect Inhibition in Cancer Therapy
Contemporary Perspectives on the Warburg Effect Inhibition in Cancer Therapy. Karolina Kozal, et al. Cancer Control. 2021 Jan-Dec;28:10732748211041243. PMC8474311, F1

Comparison of glucose metabolism in a normal and cancer cell and potential inhibitors of glucose metabolism l. The majority of normal cells utilize glucose as a substrate in the glycolytic pathway. Then pyruvate, a product in this process, enters the mitochondria and after being converted into acetylo-CoA enters the tricarboxylic acid cycle. In cancer cells, overexpression of GLUT transporters causes increased glucose uptake compared to normal cells. Increased expression of glycolytic enzymes is also observed. M2 isoform of pyruvate kinase shows reduced catalytic activity which allows the directing of part of the created G-6-P to the pentose phosphate pathway. The PKM2 isoform also stimulates HIF-1 into increased transcriptional activity by binding to the transactivation domain of HIF1-α subunit. The activation of HIF results in increased expression of the key elements of glucose metabolism, for example, GLUT transporters, enzymes of the glycolytic pathway, and lactate dehydrogenase. Most of the pyruvate created in cancer cells is converted into lactate by lactate dehydrogenase. Lactate is transported outside of cells by the monocarboxylate transporters, whose amount is elevated in cancer cells.

Text mining of the figure suggests these Mus musculus genes: Hk, Pkm, Ldha
